Pathway figure: Complex regulatory mechanisms and factors involved in aerobic glycolysis in HCC
Paper: Targeting aerobic glycolysis combats tyrosine kinase inhibitor resistance of hepatocellular carcinoma. Longtao Zhao, et al. Int J Cancer. 2025 Aug 16;158(3). PMC12670359, F3
Automatic matches of the figure's words to Homo sapiens gene names (unchecked): PKM, HDAC11, MTOR, LDHA, TRIM37, CPSF1, ACYP1, NOP2

Caption: The complex regulatory mechanisms and factors involved in aerobic glycolysis in HCC. AMPK typically inhibits glycolysis but it can promote resistance under therapeutic stress. c‐Myc enhances glycolysis, contributing to energy supply and resistance to treatments, like sorafenib. HIF‐1 drives glycolysis under hypoxic conditions, leading to worsening prognosis and treatment resistance. The PI3K/Akt pathway boosts tumor growth and survival through glycolysis and it is associated with multidrug resistance. As a crucial tumor suppressor, p53 inhibits glycolysis, but is often dysfunctional in tumors, further promoting resistance
